EC 1.14.11.65: [histone H3]-dimethyl-L-lysine9 demethylase (BRENDA) (part 5 of 5)
Reaction: a [histone H3]-N6,N6-dimethyl-L-lysine9 + 2 2-oxoglutarate + 2 O2 = a [histone H3]-L-lysine9 + 2 succinate + 2 formaldehyde + 2 CO2

Ding, G.; Xu, X.; Li, D.; Chen, Y.; Wang, W.; Ping, D.; Jia, S.; Cao, L. Fisetin inhibits proliferation of pancreatic adenocarcinoma by inducing DNA damage via RFXAP/KDM4A-dependent histone H3K36 demethylation (2020), Cell Death Dis., 11, 893 .
Organisms: Homo sapiens
Protein: KDM4A (O75164) (cf. EC 1.14.11.27, EC 1.14.11.69, EC 1.14.11.66)
Activators (+): fisetin (fisetin induces DNA damage via critical transcription factor RFXAP/KDM4A-dependent histone H3K36 demethylation, thus causing inhibition of proliferation in pancreatic adenocarcinoma (PDAC). Fisetin inhibits cell proliferation and induces DNA damage and S-phase arrest in PDAC. Expression of RFXAP and other DNA-damage response genes is upregulated by fisetin. RFXAP targets KDM4A. Overexpression of RFXAP upregulates KDM4A and attenuates methylation of H3K36, impairing DNA repair and enhancing the DNA damage induced by fisetin)
Source tissue: BxPC-3 cell; HPC-Y5 cell; MiaPaCa-2 cell; PANC-1 cell
Application: medicine (fisetin induces DNA damage via critical transcription factor RFXAP/KDM4A-dependent histone H3K36 demethylation, thus causing inhibition of proliferation in pancreatic adenocarcinoma (PDAC). Fisetin inhibits cell proliferation and induces DNA damage and S-phase arrest in PDAC. Expression of RFXAP and other DNA-damage response genes is upregulated by fisetin. RFXAP expression is relatively low in PDAC and correlates with tumor stage and poor prognosis. Fisetin enhances the effect of chemotherapy on pancreatic cancer cells)
Names used: KDM4A

Zhou, J.; Wang, F.; Xu, C.; Zhou, Z.; Zhang, W. The histone demethylase JMJD2A regulates the expression of BDNF and mediates neuropathic pain in mice (2017), Exp. Cell Res., 361, 155-162 .
Organisms: Homo sapiens, Mus musculus
Protein: KDM4A (O75164) (cf. EC 1.14.11.27, EC 1.14.11.66, EC 1.14.11.69) [Homo sapiens]; Kdm4a (Q8BW72) (cf. EC 1.14.11.27, EC 1.14.11.66, EC 1.14.11.69) [Mus musculus]
Function: physiological function (catalyzes the demethylation of di- and trimethylated Lys9 (reactions of EC 1.14.11.65 and 1.14.11.66) and Lys36 in histone H3 (reactions of EC 1.14.11.27 and 1.14.11.69). Jmjd2a responds to 5-hydroxytryptamine and promotes the expression of the brain-derived neurotrophic factor (Bdnf), a protein critically involved in neuropathic pain. JMJD2A binds to the promoter of Bdnf and demethylates H3K9me3 and H3K36me3 at the Bdnf promoter to promote the expression of Bdnf) [Homo sapiens]; physiological function (catalyzes the demethylation of di- and trimethylated Lys9 (reactions of EC 1.14.11.65 and 1.14.11.66) and Lys36 in histone H3 (reactions of EC 1.14.11.27 and 1.14.11.69). Jmjd2a responds to 5-hydroxytryptamine and promotes the expression of the brain-derived neurotrophic factor (Bdnf), a protein critically involved in neuropathic pain. JMJD2A binds to the promoter of Bdnf and demethylates H3K9me3 and H3K36me3 at the Bdnf promoter to promote the expression of Bdnf. JMJD2A promotes the expression of Bdnf during neuropathic pain and neuron-specific knockout of Jmjd2a blocks the hypersensitivity of mice undergoing chronic neuropathic pain) [Mus musculus]
Expression: up-regulated (mRNA and protein levels of Jmjd2a are significantly increased in the neurons of mouse undergoing neuropathic pain) [Mus musculus]
Variants: H188A (inactive) [Homo sapiens]
Application: medicine (JMJD2A overexpression increases the mRNA and protein level of brain-derived neurotrophic factor Bdnf, a protein critically involved in neuropathic pain. JMJD2A binds to the promoter of Bdnf and demethylates H3K9me3 and H3K36me3 at the Bdnf promoter to promote the expression of Bdnf) [Homo sapiens]; medicine (JMJD2A responds to neuropathic pain and participates in the maintenance of neuropathic pain. The mRNA and protein levels of Jmjd2a are significantly increased in the neurons of mouse undergoing neuropathic pain. Jmjd2a responds to 5-hydroxytryptamine and promotes the expression of the brain-derived neurotrophic factor (Bdnf), a protein critically involved in neuropathic pain. JMJD2A binds to the promoter of Bdnf and demethylates H3K9me3 and H3K36me3 at the Bdnf promoter to promote the expression of Bdnf. JMJD2A promotes the expression of Bdnf during neuropathic pain and neuron-specific knockout of Jmjd2a blocks the hypersensitivity of mice undergoing chronic neuropathic pain) [Mus musculus]
Names used: JMJD2A [Homo sapiens, Mus musculus]; KDM4A [Homo sapiens, Mus musculus]

Zhang, Q.J.; Tran, T.A.T.; Wang, M.; Ranek, M.J.; Kokkonen-Simon, K.M.; Gao, J.; Luo, X.; Tan, W.; Kyrychenko, V.; Liao, L.; Xu, J.; Hill, J.A.; Olson, E.N.; Kass, D.A.; Martinez, E.D.; Liu, Z.P. Histone lysine dimethyl-demethylase KDM3A controls pathological cardiac hypertrophy and fibrosis (2018), Nat. Commun., 9, 5230 .
Organisms: Mus musculus
Protein: Kdm3a (Q6PCM1) (isoform KDM3A)
Function: physiological function (Kdm3a promotes left ventricular hypertrophy and fibrosis in response to pressure-overload. KDM3A gene deletion protects mice against trans-aortic constriction-induced left ventricular hypertrophy. Cardiomyocyte KDM3A activates Timp1 transcription with profibrotic activity. A pan-KDM inhibitor, JIB-04, suppresses pressure overload-induced left ventricular hypertrophy and fibrosis. JIB-04 inhibits KDM3A and suppresses the transcription of fibrotic genes that overlap with genes downregulated in KDM3A-knockout mice versus wild-type controls)
Names used: Kdm3a

Wang, H.Y.; Long, Q.Y.; Tang, S.B.; Xiao, Q.; Gao, C.; Zhao, Q.Y.; Li, Q.L.; Ye, M.; Zhang, L.; Li, L.Y.; Wu, M. Histone demethylase KDM3A is required for enhancer activation of hippo target genes in colorectal cancer (2019), Nucleic Acids Res., 47, 2349-2364 .
Organisms: Homo sapiens
Protein: KDM3A (Q9Y4C1) (isoform KDM3A)
Function: physiological function (KDM3A is a positive regulator for hippo target genes. KDM3A promotes gene expression through upregulation of YAP1 expression, and through facilitating H3K27ac on the enhancers of hippo target genes. KDM3A depletion causes H3K9me2 upregulation mainly on TEAD1-binding enhancers rather than gene bodies, further resulting in H3K27ac decrease, less TEAD1 binding on enhancers and impaired transcription. KDM3A is associated with p300 and required for p300 recruitment to enhancers. KDM3A deficiency delays cancer cell growth and migration, which is rescued by YAP1 expression. KDM3A expression is correlated with YAP1 and hippo target genes in colorectal cancer patient tissues)
Application: medicine (KDM3A deficiency delays cancer cell growth and migration, which is rescued by YAP1 expression. KDM3A expression is correlated with YAP1 and hippo target genes in colorectal cancer patient tissues)
Names used: Kdm3a